MNXR197206: beta-N-acetylhexosaminidase

Reaction: N-acetyl-D-glucosamine (MNXM1105935) + 1,6-anhydro-N-acetyl-beta-muramate (MNXM2453) = N-acetyl-beta-D-glucosaminyl-(1->4)-1,6-anhydro-N-acetyl-beta-D-muramate (MNXM12360) + H2O (WATER)
Mass and charge balanced.
EC numbers: 3.2.1.52 (beta-N-acetylhexosaminidase)

The same reaction in each source database:
- MetaCyc RXN0-5226: N-acetyl-beta-D-glucosamine-1,6-anhydro-N-acetyl-beta-D-muramate + H2O => N-acetyl-D-glucosamine + 1,6-anhydro-N-acetyl-beta-D-muramate
